Curated chemical-gene interactions, Comparative Toxicogenomics Database (part 1 of 3)
Organism: Homo sapiens

The compound results in decreased expression of mRNA:
- A1BG, A1CF, A2M, ABCA1, ABCB10, ABCB4, ABCC6, ABCD3, ABCG5, ABHD10, ABHD13, ABHD14B, ABHD17C, ABHD18, ABHD6, ABT1, ACAA1, ACAA2, ACAD9, ACADM, ACADS, ACADSB, ACAT1, ACAT2, ACBD3, ACD, ACE2, ACOT11, ACOT13, ACOT2, ACOX1, ACOX2, ACP5, ACP6, ACSF2, ACSF3, ACSL4, ACSL6, ACSM2B, ACSM5, ACSS1, ACSS2, ACSS3, ACTA2, ACTC1, ACTR1B, ACTR3B, ACTR5, ACTR8, ACYP2, ADAM18, ADAM2, ADAMTS6, ADARB1, ADD1, ADD3, ADGRA3, ADGRF1, ADH4, ADH5, ADH6, ADI1, ADISSP, ADK, ADO, ADORA2B, ADORA3, ADPRS, ADRA2C, ADSL, ADSS1, AEN, AFG1L, AFG2B, AFG3L1P, AFP, AGBL5, AGFG2, AGGF1, AGL, AGMAT, AGMO, AGPAT3, AGPAT5, AGRP, AGT, AGTPBP1, AGXT, AHSG, AIF1, AIF1L, AIFM1, AIFM3, AIMP2, AK1, AK3, AK4, AKAP1, AKAP19, AKAP7, AKAP9, AKIP1, AKR1A1, AKR1D1, AKR7A2, AKR7A3, AKT1S1, AKTIP, ALAD, ALDH18A1, ALDH1B1, ALDH1L1, ALDH3A2, ALDH4A1, ALDH5A1, ALDH6A1, ALDH7A1, ALDH9A1, ALDOB, ALG10, ALG14, ALG5, ALG6, ALG8, ALKBH1, ALKBH4, ALMS1, ALMS1P1, AMACR, AMBP, AMBRA1, AMDHD1, AMDHD2, AMER1, AMER3, AMT, AMZ2, AMZ2P1, ANAPC1, ANAPC11, ANAPC16, ANAPC5, ANG, ANGEL2, ANGPTL1, ANGPTL4, ANKFY1, ANKHD1-EIF4EBP3, ANKMY2, ANKRD16 (PMID 19549813)
- ANKRD26, ANKRD36BP1, ANKRD46, ANKRD49, ANKRD54, ANKRD9, ANKS6, ANLN, ANP32A, ANPEP, ANTKMT, ANTXR1, ANXA4, ANXA6, ANXA9, AOC3, AP1B1, AP1M2, AP3S2, AP4M1, AP5S1, APBB2, APEX1, APOA1, APOA2, APOA4, APOA5, APOB, APOBEC3C, APOC1, APOC2, APOC3, APOF, APOH, APOL3, APOM, APPBP2, APRT, AQP11, ARG1, ARHGAP1, ARHGAP11A, ARHGAP18, ARHGAP44, ARHGDIG, ARHGEF10L, ARHGEF16, ARHGEF17, ARHGEF25, ARHGEF3, ARHGEF39, ARHGEF40, ARID3A, ARL1, ARL13B, ARL14EP, ARL2, ARL2BP, ARL3, ARL6IP1, ARL6IP4, ARL6IP5, ARL6IP6, ARL8A, ARMC1, ARMC10, ARMC7, ARMC9, ARMCX3, ARMCX6, ARPC1A, ARPIN, ARSG, ARSK, ARSL, ART5, ARV1, AS3MT, ASAH1, ASAP3, ASB1, ASB9, ASCC3, ASCL2, ASGR1, ASH2L, ASL, ASPM, ASPRV1, ASPSCR1, ASRGL1, ASTE1, ASTN2, ASXL1, ATAD2, ATF2, ATG10, ATG4C, ATL2, ATM, ATOX1, ATP1A2, ATP23, ATP5F1A, ATP5F1B, ATP5F1C, ATP5IF1, ATP5MC1, ATP5MC2, ATP5MC3, ATP5ME, ATP5MF, ATP5PF, ATP5PO, ATP6V0E2, ATP6V1C2, ATP7B, ATPSCKMT, ATR, ATRAID, ATRIP, ATXN10, AUH, AURKA, AURKB, AVPI1, B3GALT5, B3GNT9, B4GALT2, B4GALT4, B4GAT1, B9D1, BABAM2, BAHCC1, BANF2, BANK1, BATF2, BBS1, BBS10, BBS12, BBS2, BBS5, BBS9, BCAP29, BCAS1, BCAS4, BCKDHB, BCKDK, BCL2, BCR (PMID 19549813)
- BCS1L, BDH2, BET1, BET1L, BEX1, BEX2, BEX3, BGLAP, BHMT, BIRC5, BIVM, BLM, BLOC1S1, BLOC1S4, BLVRA, BMAL1, BMF, BMPR1A, BNIP3, BOD1L2, BOK, BOLA1, BOLA3, BORA, BORCS7, BPHL, BPTF, BRAT1, BRCC3, BRD3, BRD7, BRD7P3, BRI3BP, BRIP1, BRMS1, BST2, BTC, BTD, BTN3A2, BUB1, BUB1B, BUD13, C10orf88, C10orf95, C11orf52, C12orf60, C14orf119, PRMT2IP, C15orf40, C15orf61, C16orf78, C17orf75, C19orf12, C19orf48P, C1GALT1C1, C1orf115, C1orf216, C1orf35, C1QL3, C1QTNF3, C1RL, C2CD5, C2orf15, C2orf69, C2orf76, C3orf18, MISO1, C4BPB, C4orf36, C5, C7orf25, C8A, C8B, C8G, C8orf58, C9orf40, CA5A, CAAP1, CABIN1, CABLES1, CABP1, CACNA2D1, CACNB4, CAD, CALB1, CALM2, CALML4, CALR, CAMK1, CAMKK2, CANX, CAPN7, CAPS, CAPZA2, CARHSP1, CASD1, CASKIN2, CASP1, CASP2, CASP6, CASP8, CASP8AP2, CAT, CBX3, CBX5, CBX7, CBX8, CBY1, CCDC121, CCDC125, CCDC127, CCDC138, CCDC14, CCDC142, CCDC15, CCDC167, CCDC18, CCDC183, CCDC25, CCDC51, CCDC68, CCDC69, CCDC85B, CCDC88B, CCDC90B, CCDC92, CCDC97, CCL16, CCM2, CCNA2, CCNB1, CCNB2, CCNDBP1, CCNE1, CCNE2, CCNF, CCNG1, CCNQ, CCS, CD14, CD164, CD24, CD248, CD302, CD37, CD46, CD47, CD68, CD9, CD99L2 (PMID 19549813)
- CDADC1, CDC20, CDC23, CDC25A, CDC25C, CDC26, CDC42EP4, CDC42SE2, CDCA2, CDCA4, CDCA7, CDCA7L, CDCA8, CDH1, CDH15, CDH16, CDH8, CDIP1, CDK1, CDK19, CDK2AP2, CDK5, CDK6, CDKL1, XTBD1, CDKN2C, CDKN2D, CDKN3, CDT1, CEACAM3, CEBPA, CENPA, CENPBD1P, CENPC, CENPE, CENPF, CENPI, CENPK, CENPM, CENPS, CEP104, CEP162, CEP192, CEP250, CEP350, CEP43, CEP55, CEP63, CEP70, CEP83, CEPT1, CERS4, CES2, CETN2, CETN3, CFAP20, CFAP47, CFAP52, CFAP69, CFB, CFD, CFDP1, CFI, CGGBP1, CGNL1, CGREF1, CHAC2, CHAF1A, CHAF1B, CHAMP1, CHCHD1, CHCHD4, CHCHD5, CHCHD7, CHD1L, CHDH, CHEK1, CHEK2, CHKA, CHLSN, CHMP6, CHPT1, CHRNB1, CHST12, CHST14, CHST15, CHST9, CIAO1, CIAO2A, CIBAR1, CIDEB, CINP, CIP2A, CIPC, CIRBP, CISD1, CISH, CITED2, CITED4, CKAP2, CKAP2L, CKAP5, CKB, CKLF, CKM, CKS1B, CLCN2, CLDN12, CLDN14, CLDN19, CLDN23, CLEC18B, CLEC4E, CLGN, CLHC1, CLIC3, CLK2, CLN3, CLN5, CLNS1A, CLUHP3, CLYBL, CMBL, CMYA5, CNBD2, CNEP1R1, CNIH1, CNIH4, CNKSR3, CNNM3, CNOT11, CNOT8, CNOT9, CNP, CNPY2, CNPY3, CNPY4, CNTNAP2, CNTNAP3, COA3, COA4, COA5, COA7, COASY, COBLL1, COCH, COG1, COG2, COG4, COG6 (PMID 19549813)
- COIL, COL4A5, COMMD1, COMMD10, COMMD2, COMMD3, COMMD4, COMMD7, COMMD8, COMMD9, COMTD1, COPRS, COPS4, COPS6, COPS9, COPZ1, COQ10A, COQ2, COQ3, COQ4, COQ5, COQ8A, CORO2A, CORT, COX11, COX14, COX15, COX16, COX17, COX18, COX7A2L, CP, CPB2, CPE, CPN1, CPN2, CPOX, CPPED1, CPQ, CPS1, CPS1-IT1, CPSF2, CPSF3, CPSF4, CPT2, CPVL, CRADD, CRAT, CRBN, CREB1, CREB3L3, CREB3L4, CRH, CRIP1, CRIP2, CRIP3, CRIPTO, CRK, CROCCP2, CRP, CRTAP, CRTC3, CRYBG1, CRYBG3, CRYL1, CRYZL1, CSGALNACT1, CSNK1A1, CSPP1, CST3, CSTB, CSTF1, CSTF2T, CSTF3, CSTPP1, CTBP1, CTBP1-DT, CTBP2, CTDSP1, CTDSPL, CTDSPL2, CTPS2, CTSC, CTSH, CUEDC2, CUL1, CUL7, CUTC, CWC15, CWF19L1, CX3CL1, CXADR, CXCL10, CXXC1, CXXC5, CYB561, CYB561D2, CYB5A, CYB5B, CYB5D2, CYB5R3, CYBC1, CYC1, CYP19A1, CYP1A2, CYP27A1, CYP2J2, CYP2W1, CYP4F12, CYP4F3, CYP4V2, CYP51A1, CYP7A1, CYREN, DAB2IP, DAD1, DALRD3, DAP, DAPK1, DARS1, DARS2, DBF4, DBI, DBP, DBR1, DCAF5, DCAF6, DCAF7, DCDC2, DCK, DCLRE1A, DCP1B, DCPH1, DCPS, DCTN3, DCTN5, DCTPP1, DCUN1D1, DCXR, DDAH1, DDAH2, DDB2, DDC, DDIAS, DDO, DDOST, DDX20, DDX23, DDX28, DEAF1 (PMID 19549813)
- DECR1, DEF6, DEFA5, DEK, DENND10, DENND1B, DENR, DEPDC1, DEPDC1B, DEPDC7, DERL2, DET1, DFFB, DGAT1, DGAT2, DGCR6, DGCR6L, DGLUCY, DHCR24, DHCR7, DHFR, DHFR2, DHODH, DHPS, DHRS11, DHRS12, DHRS13, DHRS2, DHRS4, DHRS7, DHRS7B, DHRSX, DHX16, DHX30, DHX32, DHX57, DHX8, DICER1, DIDO1, DIO1, DIS3L, DIS3L2, DKK4, DLAT, DLEU1, DLGAP5, DLK1, DLX4, DLX6, DMKN, DMXL1, DNAAF2, DNAI2, DNAJA3, DNAJB9, DNAJC10, DNAJC11, DNAJC14, DNAJC15, DNAJC19, DNAJC22, DNAJC28, DNAJC30, DNAJC9, DNASE1L3, DNASE2, DNER, DNMT3A, DNPH1, DOCK1, DOK6, DOLK, DOP1B, DPCD, DPEP1, DPH2, DPH5, DPH7, DPM1, DPM3, DPP4, DPP7, DPP8, DPY30, DQX1, DRAM2, DRG1, DROSHA, DSCC1, DSN1, DTD2, DTNBP1, DTWD1, DTWD2, DTYMK, DUS1L, DUS2, DUS4L, DUSP19, DUSP7, DUSP9, DUT, DYDC1, DYNC2I2, DYNC2LI1, DYNLL1, DYNLT1, DYRK3, DZIP1, DZIP3, E2F1, E2F5, E2F8, EARS2, EBAG9, EBP, ECE2, ECH1, ECHDC1, ECHDC2, ECHS1, ECI1, ECI2, ECSCR, EDEM3, EED, EEF1A1, EEF1AKMT1, EEF1AKMT2, EEF1B2, EEF2KMT, EFCAB11, EFHB, EFHC1, EFL1, EFNA1, EFNA4, EHHADH, EHMT1, EHMT2, EI24, EID2, EID2B, EIF1AX, EIF2AK3, EIF2AK4, EIF2B1, EIF2B4, EIF2B5, EIF3F (PMID 19549813)
- EIF4A2, EIF4E, EIF4E2, EIF4EBP2, EIF4ENIF1, ELAC1, ELAC2, ELAPOR2, ELAVL1, ELF3, ELMOD2, ELOA3P, ELOVL2, ELOVL6, ELP1, ELP3, ELP4, EMC6, EMC9, EME1, EMG1, EMILIN2, EML1, EMP2, ENDOD1, ENDOG, ENKD1, ENO3, ENOX2, ENPP3, ENTPD5, ENTPD7, ENTR1, EPB41L4B, EPB41L5, EPC1, EPCAM, EPHA1, EPHA6, EPHB4, EPHX1, EPHX2, EPM2A, EPN3, EPO, EPOR, EPS8L2, ERAL1, ERAP2, ERBB2, ERBB3, ERBB4, ERCC5, ERCC6, ERCC6L, ERCC8, ERG28, ERGIC2, ERI1, ERI2, ERLEC1, ERLIN1, ERMN, ERMP1, ERP27, ESM1, ESPL1, ESPN, ETAA1, ETFB, ETFDH, ETNK1, ETNPPL, ETV2, ETV4, EVA1A, EVC, EXO1, EXO5, EXOC3L4, EXOC4, EXOC6, EXOSC2, EXOSC4, EXOSC5, EXT2, F10, F11, F13B, F2, F8A1, FAAH2, FAAP100, FAAP24, FABP1, FABP2, FABP5, FABP9, FADD, FADS1, FAHD1, FAIM, FAM110A, FAM111A, FAM114A1, FAM114A2, FAM117A, SIRAL1, FAM120C, FAM124B, TIMCC, FAM151A, FAM156A, ZBED8L, ZBED8, FAM20A, FAM20C, MIMS2, FAM216A, FAM217B, FAM220A, FAM222A, FAM3B, SACK1D, FAM86B1, FAM86C1P, FANCA, FANCE, FANCF, FANCG, FARP1, FARS2, FARSA, FARSB, FAS, FASN, FASTK, FASTKD1, FASTKD3, FAXDC2, FBH1, FBLN1, FBP1, FBXL15, FBXL4, FBXO16, FBXO21, FBXO3, FBXO4, FBXO44 (PMID 19549813)
- FBXO5, FBXO6, FBXO9, FCGBP, FCGRT, FCN1, FCSK, FDFT1, FDPS, FEN1, FETUB, FGA, FGB, FGD4, FGFBP3, FGFR3, FGFR4, FGFRL1, FGG, FGL1, FH, FHIP2B, FICD, FIG4, FIGNL1, FIRRM, FKBP1B, FKBP3, FKBP7, FKBP9, FKBPL, FLOT1, FLOT2, FLRT3, FLVCR1, FMO5, FMR1, FN3KRP, FNTB, FOXA1, FOXD2, FOXJ1, FOXM1, FOXN3, FOXRED1, FOXRED2, FPGT, FRAT2, FREM1, FRMD6, FRMPD4, FRY, FRZB, FSAF1, FSHB, FST, FTCD, FUCA1, FUNDC2, FUOM, FUT5, FUT8, FXYD1, FZD3, FZD4, G6PC1, GAB1, GABRB3, GADD45GIP1, GAL3ST1, GALE, GALK1, GALM, GALNT13, GALT, GAMT, GARRE1, GAS2, GAS2L1, GASK1A, GASK1B, GATAD1, GATB, GATD3, GATM, GCA, GCAT, GCDH, GCH1, GCHFR, GCSH, GDE1, GDI2, GDPD3, GDPD5, GEMIN2, GEMIN4, GEMIN5, GEMIN6, GEMIN7, GET1, GFER, GFOD2, GGH, GGPS1, GGTLC1, GHDC, GIGYF2, GIN1, GINS1, GINS2, GINS3, GINS4, GIPC2, GJB1, GKAP1, GLB1, GLCE, GLDC, GLMN, GLO1, GLRX5, GLS2, GLT8D1, GLUD1, GLUD2, GLYCTK, GM2A, GMCL1, GMDS, GMNN, GMPPA, GMPPB, GMPR2, GNAZ, GNE, GNG10, GNG11, GNG4, GNMT, GNPAT, GNPTAB, GOLGA4, GOLGA5, GOLIM4, GOLM2, GOLPH3, GOLPH3L, GOPC, GORAB (PMID 19549813)
- GORASP2, GPAA1, GPANK1, GPATCH1, GPATCH4, GPD1L, GPER1, GPR141, GPR160, GPR35, GPS1, GPSM2, GPX1, GPX3, GPX7, GPX8, GREB1, GREM1, GREM2, GRHPR, GRK5, GRK6, GRSF1, GRTP1, GSS, GSTA1, GSTA2, GSTA3, GSTA4, GSTA5, GSTK1, GSTO1, GSTO2, GSTT2, GTF2E1, GTF2H4, GTF2I, GTF3A, GTF3C2, GTPBP3, GTPBP4, GTSE1, GUCA1B, GUCD1, GUCY2F, GYG1, GYG2, H1-10, H1-4, H1-5, H1-6, H2AC13, H2AC20, H2AC21, H2AX, H2AZ2, H3C2, H3C4, H4C13, H4C15, H4C2, H4C3, H4C6, H4C7, H4C8, H4C9, HAAO, HACE1, HACL2, HADH, HAGH, HARBI1, HARS2, HAUS1, HAUS3, HAUS4, HAUS7, HDAC3, HDAC8, HDDC3, HDHD2, HDHD3, HDLBP, HEATR3, HEBP2, HECTD1, HES6, HEXD, HEXIM2, HEY1, HGD, HGH1, HGSNAT, HHAT, HHEX, HIBADH, HIGD1A, HIKESHI, HILPDA, HINT2, HIPK2, HIRA, HLA-DPB2, HLA-DRA, HLF, HMBS, HMCES, HMGA2, HMGB1, HMGB2, HMGB3, HMGCL, HMGCR, HMGN1, HMGN2, HMGN2P46, HMGN3, HMMR, HMOX2, HNMT, HNRNPA1L2, HNRNPH3, HOMEZ, HOOK2, HOXA4, HOXB1, HOXC9, HOXD1, HOXD8, HP, HPCA, HPF1, HPN, HPR, HPS3, HPS6, HPX, HRAS, HRCT1, HROB, HS1BP3, HS2ST1, HS3ST5, HSBP1, HSCB, HSD11B2, HSD17B11, HSD17B2, HSD17B4, HSD17B6 (PMID 19549813)
- HSD17B7, HSD17B8, HSDL1, HSDL2, HSF2, HSP90AA1, HSP90B1, HSPA4L, HSPA5, HSPD1, HSPG2, HTRA1, HYAL1, HYAL3, HYCC1, HYLS1, IAH1, ICAM3, ICE2, ID1, ID4, IDH1, IDH2, IDNK, IER3IP1, IFFO1, IFI30, IFIT1, IFT140, IFT22, IFT46, IFT52, IFT57, IFT70B, IFT74, IFT81, IFT88, IFTAP, IGDCC3, IGFALS, IGFLR1, IGSF1, IKBIP, IL13RA1, IL17RB, IL1R1, IL1RAP, IL1RN, IL22RA1, IL34, IL7, ILK, IMMP1L, IMMP2L, IMMT, IMP3, IMPA2, IMPDH2, INAVA, INCENP, INF2, ING2, ING5, INHBC, INIP, INO80E, INPP5A, INPP5D, INSIG2, INTS10, INTS14, INTS2, INTS5, INTS9, INVS, IP6K1, IPO9, KLHL27, IQCC, IQCK, IQGAP2, IQSEC1, IRAK1, IRF5, IRX3, ISCA2, ISCU, ISL2, ISOC1, ISOC2, ISYNA1, ITFG1, ITGAE, ITGB3BP, ITIH1, ITIH2, ITIH5, ITM2B, ITPKA, ITPR1, ITPR2, IVD, JADE1, JAGN1, JKAMP, JMJD4, JPT1, JRKL, JTB, KALRN, KANK1, KARS1, KAT14, KAT8, KAZALD1, KAZN, KBTBD7, KCNIP4, KCNJ15, KCNJ8, KCNK7, KCNN3, KCTD12, KCTD14, KCTD18, KCTD3, KCTD6, KDELR2, KDELR3, KDF1, KDM1A, KDM2B, KDM4D, KHK, KIAA0319L, KIAA0586, KIAA2013, KIF11, KIF15, KIF16B, KIF18A, KIF20A, KIF20B, KIF22, KIF23, KIF2C, KIF4A, KIFBP, KIFC1, KIRREL2 (PMID 19549813)
- KLB, KLC4, KLHDC2, KLHDC9, KLHL23, KLHL7, KLK2, KMT2A, KNG1, KNL1, KNOP1, KNSTRN, KNTC1, KPNA2, KRCC1, KRI1, KRT10, KTI12, L2HGDH, LACTB2, LAMTOR2, LAMTOR5, LANCL1, LARP1B, LARS2, LBHD1, LBR, LBX2, LCAT, LCMT2, LCN15, LCORL, LDAH, LDHD, LDLRAD4, LEAP2, LEFTY1, LEO1, LEPROT, LFNG, LGALS2, LGR4, LHX3, LIG1, LIMA1, LIMK1, LIMK2, LINC00339, LINC00526, LINC01587, LIPA, LIPC, LIPT1, LIX1L, LMAN2, LMAN2L, LMBR1, LMNB1, LMNB2, LOX, LPA, LPCAT3, LRFN3, LRG1, LRIG1, LRIG3, LRMDA, LRP1, LRP11, LRP3, LRP5, LRPAP1, LRR1, LRRC14, LRRC20, LRRC23, LRRC28, LRRC37A4P, LRRC37B, LRRC40, LRRC45, LRRC61, LRRCC1, LRRN4, LSM10, LSM14B, LSM2, LSM3, LSM4, LSM5, LSM6, LSS, LTA4H, LTAP1, LYPLA1, LYPLAL1, LYRM1, LYSET, LYZ, LZIC, LZTFL1, LZTS2, MAB21L4, MACROH2A2, MAD1L1, MAD2L1, MAD2L2, MAF1, MAGED1, MAGED2, MAGED4B, MAGEF1, MAGEH1, MAL2, MALSU1, MAN1B1, MAN2A2, MAN2B2, MANBA, MANBAL, MANEA, MANEAL, MANF, MANSC1, MAOA, MAP2K6, MAP3K11, MAP3K13, MAP3K4, MAP4K4, MAPK9, MARCKS, MARS2, MARVELD3, MASP2, MAST2, MAT1A, MAT2B, MATN3, MAZ, MBD3, MBIP, MBL2, MBNL3, MBTPS1, MBTPS2, MCAT, MCCC1, MCEE, MCM10 (PMID 19549813)
- MCM2, MCM3, MCM6, MCMBP, MCRIP2, MCTS1, MCUB, MCUR1, MDH1, MDH2, SAXO6, MDP1, MEA1, MECR, MED16, MED22, MED24, MED30, MED7, MEIS2, MELK, MEOX1, MEP1A, MEPCE, MESD, MEST, METAP1D, METRN, METTL1, METTL13, METTL15, METTL18, METTL21A, METTL26, METTL3, METTL8, MEX3B, MFF, MFSD8, MGAT2, MGAT5, MGME1, MGST2, MIEF1, MIF, MIIP, MINPP1, MIOS, MIS18A, MIS18BP1, MKKS, MKNK1, MKS1, MLEC, MLH1, MLH3, MLKL, MLLT1, MLST8, MLX, MLXIPL, MLYCD, MMAA, MMAB, MMD, MMP11, MMP15, MMS19, MMUT, MND1, MNS1, MOCS1, MOCS2, MOCS3, MOGS, MOV10, MPC1, MPC2, MPDZ, MPG, MPHOSPH10, MPLKIP, MPND, MPP7, MPPE1, MPST, MPV17L, MPZL1, MPZL2, MRAP2, MRE11, MRFAP1L1, MRI1, MRM1, MRM2, MRNIP, MROH8, MRPL1, MRPL11, MRPL12, MRPL14, MRPL15, MRPL16, MRPL17, MRPL19, MRPL20, MRPL23, MRPL24, MRPL27, MRPL3, MRPL34, MRPL35, MRPL36, MRPL37, MRPL38, MRPL40, MRPL41, MRPL43, MRPL46, MRPL49, MRPL51, MRPL57, MRPL58, MRPS12, MRPS14, MRPS16, MRPS17, MRPS18B, MRPS23, MRPS25, MRPS26, MRPS31, MRPS33, MRPS34, MRPS6, MRPS7, MRS2, MRTFB, MS4A4A, MSH2, MSH3, MSH4, MSH6, MSMO1, MSRA, MSRB2, MST1, MTA1, MTARC1, MTCH2 (PMID 19549813)
- MTCP1, MTDH, MTERF1, MTERF2, MTERF3, MTFMT, MTFR2, MTHFD1, MTHFS, MTHFSD, MTIF2, MTIF3, MTNAP1, MTR, MTRES1, MTRF1, MTRF1L, MTSS1, MTTP, MTUS1, MTX2, MUC15, MVD, MVK, MXD4, MYBL1, MYCBP, MYD88, MYDGF, MYH10, MYL5, MYL6B, MYO18A, MYO3A, MYO5C, N4BP2L1, NAA38, NAA80, NAAA, NAALAD2, NADK2, NAE1, NAGA, NAGK, NAGLU, NAIP, NANP, NANS, NAP1L1, NAP1L5, NARS2, NAT8, NAV2, NBEA, NBR1, NCAPD2, NCAPG, NCAPH, NCKIPSD, NCOA4, NCR1, NCSTN, NDC80, NDRG2, NDST2, NDUFA1, NDUFA10, NDUFA2, NDUFA5, NDUFA8, NDUFAB1, NDUFAF1, NDUFAF3, NDUFAF6, NDUFB1, NDUFB10, NDUFB2, NDUFB3, NDUFB4, NDUFB5, NDUFC1, NDUFC2, NDUFS2, NDUFS3, NDUFS5, NDUFS6, NDUFV3, NECTIN3, NEDD1, NEDD4L, NEDD8, NEDD9, NEIL3, NEK1, NEK10, NEK2, NEK4, NEK9, NELL1, NEMP2, NET1, NETO1, NEU4, NEURL2, NEURL4, NF2, NFATC3, NFE2, NFE2L2, NFKBIA, NFS1, NFU1, NFYB, NGEF, NHERF1, NHLRC2, NHLRC3, NHP2, NICN1, NIF3L1, NINJ1, NINL, NIPSNAP1, NIPSNAP2, NIPSNAP3A, NIPSNAP3B, NIT1, NKAP, NKD1, NLGN4Y, NLRC5, NLRP1, NME6, NME7, NMNAT1, NMRAL1, NMRK1, NMT2, NNT, NOD2, NOL11, NOL7, NONO, NOP9, NOS2, NOXO1, NPEPPS, NPM1, NPM2, NPNT (PMID 19549813)
- NPPA, NPRL2, NPRL3, NPTX2, NR0B2, NR1H3, NR1H4, NR1I3, NR2E3, NR2F1, NR2F2, NR2F6, NREP, NRF1, NRTN, NSD2, NSDHL, NSF, NSL1, NSMCE1, NSMCE4A, NT5C, NT5DC1, NT5DC2, NTAQ1, NTHL1, NTPCR, NUB1, NUBPL, NUCB2, NUCKS1, NUDCD2, NUDCD3, NUDT1, NUDT12, NUDT16, NUDT16L1, NUDT19, NUDT2, NUDT22, NUDT6, NUDT7, NUDT8, NUF2, NUP133, NUP210, NUP37, NUP42, NUP62CL, NUP85, NUSAP1, OAF, OAT, OAZ2, OBI1, OCEL1, OCRL, ODAM, OGDHL, OGFOD2, OGFOD3, OGFRL1, OIP5, OMA1, ONECUT1, OR10G2, OR2S2, OR2W1, OR8U1, OR9A4, ORAI1, ORAI3, ORC3, ORM1, ORM2, ORMDL1, OSGEP, OSR2, OSTC, OSTCP1, OTX1, OVCA2, OVOS2P, OXNAD1, OXSM, P2RY2, P3H3, P3H4, P4HA1, P4HB, PAAF1, PABIR1, PABPC4, PACRGL, PACSIN3, PAF1, PAFAH1B3, PAGR1, PAH, PAIP1, PAK3, PALB2, PALMD, PALS1, PAN2, PANK1, PANK3, PANK4, PAQR4, PAQR8, PARD3, PARD6A, PARG, PARL, PARN, PARP1, PARP12, PARP4, PARP9, PARPBP, PASK, PATZ1, PAX3, PAXIP1, PBK, PBLD, PBRM1, PCBD2, PCCB, PCDHAC2, PCGF5, PCK1, PCLAF, PCM1, PCNA, PCNP, PCOLCE2, PCSK2, PCSK6, PCSK9, PCTP, PCYOX1, PCYT2, PDCD7, PDE6D, PDGFRB, PDGFRL, PDHB, PDIA3, PDIA4 (PMID 19549813)
- PDIA6, PDS5B, PDSS1, PDSS2, PDXDC1, PDXK, PDZK1, PDZK1IP1, PEBP1, PECR, PEG10, PELI3, PEPD, PER2, PEX1, PEX11A, PEX13, PEX14, PEX19, PEX3, PFDN6, PFKL, PGAM1, PGAP2, PGBD1, PGBD2, PGBD3, PGC, PGP, PGPEP1, PGRMC2, PHB1, PHF14, PHKA1, PHKA2, PHKB, PHLDA3, PHLDB2, PHLPP1, PHOSPHO2, PHPT1, PHYH, PI4K2B, PIBF1, PIDD1, PIERCE1, PIEZO2, PIGB, PIGC, PIGF, PIGK, PIGM, PIGN, PIGO, PIGP, PIGS, PIGU, PIGV, PIGW, PIGX, PIGY, PIGZ, PIH1D1, PIK3C2B, PIK3CB, PIK3R4, PIM2, PIMREG, PIN1, PIN1P1, PIN4, PJA1, PKIG, PKN1, PKP3, PKP4, PLA2G12A, PLA2G12B, PLA2G3, PLAAT3, PLAC8, PLAGL2, PLAT, PLD1, PLEKHA3, PLEKHB1, PLEKHG3, PLEKHJ1, PLG, PLGRKT, PLK1, PLLP, PLOD1, PLPBP, PLPP3, PLPPR1, PLSCR1, PLXNB1, PMF1, PMM1, PMS1, PNKD, PNLIPRP2, PNPLA3, PNPLA4, PNRC2, POC1A, POC1B, PODXL, POF1B, POFUT1, POFUT3, POFUT4, POGLUT1, POGLUT2, POGLUT3, POLA2, POLDIP2, POLDIP3, POLE2, POLE3, POLE4, POLG2, POLI, POLQ, POLR1B, POLR1H, POLR2D, POLR2F, POLR2G, POLR2H, POLR2I, POLR2J, POLR2J2, POLR2L, POLR3B, POLR3D, POLR3GL, POLR3K, POMGNT1, POMGNT2, POMT1, PON1, PON2, POP5, POP7, POT1, POU2AF3, PPA1, PPA2 (PMID 19549813)
- PPARA, PPARGC1A, PPCS, PPFIBP2, PPIA, PPIB, PPIC, PPIF, PPIL1, PPIL3, PPIP5K2, PPM1H, PPP1CB, PPP1CC, PPP1R12A, PPP1R16A, PPP1R21, PPP1R26, PPP1R35, PPP1R3C, PPP1R7, PPP1R8, PPP2R1B, PPP2R3B, PPP2R5D, PPP3CB, PPP4R1, PPP4R2, PPP6R2, PRCP, PRDM16, PRDM4, PRDM5, PRDX2, PRDX3, PRDX4, PREB, PRELID1, PRELID3A, PREX1, PRG4, PRIM1, PRKAB1, PRKAR1A, PRKRA, PRMT2, PRMT5, PRMT6, PRMT7, PROC, PRODH2, PRORP, PROS1, PROZ, PRPS1L1, PRPS2, PRPSAP1, PRPSAP2, PRR15L, PRRT3, PRSS12, PRSS38, PRXL2A, PSKH1, PSMA2, PSMB10, PSMB8, PSMC2, PSMC6, PSMD10, PSMD6, PSME1, PSME2, PSME3IP1, PSMG1, PSPC1, PSPH, PSRC1, PSTPIP1, PTCD1, PTCD2, PTCD3, PTEN, PTER, PTGES2, PTGR3, PTH2, PTK7, PTMA, PTPN3, PTPN6, PTPRA, PTPRK, PTTG1, PTTG2, PUDP, PUM2, PUS1, PUS10, PUS3, PUS7, PUS7L, PUSL1, PWWP3A, PXMP2, PXYLP1, PYCARD, PYCR1, PYDC1, PYGL, PYM1, PZP, QDPR, QNG1, QPRT, QTMAN, QTRT1, R3HDM1, RAB11FIP3, RAB11FIP4, RAB17, RAB1A, RAB24, RAB28, RAB2A, RAB32, RAB39B, RAB3GAP2, RAB40B, RAB40C, RAB42, RAB4A, RAB9B, RABEPK, RABGAP1L, RABL3, RABL6, RAC3, RACGAP1, RACGAP1P1, RAD50, RAD51, RAD51AP1, RAD51B, RAD51C, RAD51D, RAD54B, RAD54L, RALA, RALGAPA1 (PMID 19549813)
- RALGPS1, RALY, RAMP2, RAN, RANBP1, RANBP3, RANGRF, RAP1GAP, RAPGEF5, RARRES2, RASSF4, RBBP7, RBBP8, RBBP9, RBKS, RBL1, RBL2, RBM3, RBM4, RBM41, RBM45, RBM4B, RBM7, RBM8A, RBP2, RBP4, RBP5, RBP7, RBX1, RCAN3, RCBTB1, RCC1, RCC1L, RCCD1, RCE1, RCHY1, RCN2, RDH11, RDH14, RECK, RECQL4, REEP6, RELN, REPIN1, RET, RFC2, RFC3, RFC5, RFT1, RFX7, RFXANK, RFXAP, RGL4, RGN, RGS12, RHBDL2, RHBG, RHNO1, RHOBTB1, RHOBTB2, RHOBTB3, RHOT1, RHPN1-AS1, RIBC2, RIC3, RIDA, RILP, RILPL1, RIMBP3, RIMKLA, RIMS3, RIN3, RIOK2, RIOX1, RIPK1, RIT2, RITA1, RMDN1, RMDN2, RMI1, RMI2, RMND1, RMND5B, RNASE4, RNASEH2A, RNASEH2B, RNASEH2C, RNASET2, RNF128, RNF13, RNF130, RNF145, RNF146, RNF170, RNF186, RNF26, RNF31, RNF34, RNF43, RNF5, RNF8, RNFT2, RNPEP, RNPEPL1, ROMO1, ROR1, RP1, RP9, RPA1, RPA2, RPA3, RPAP1, RPL10A, RPL15, RPL17, RPL21, RPL23A, RPL23AP42, RPL3, RPL41, RPL5, RPL7, RPLP0, RPP14, RPP25L, RPP38, RPRD1A, RPS2, RPS26, RPS27L, RPS3, RPS3A, RPTOR, RPUSD2, RPUSD3, RRAGA, RRS1, RSAD1, DDI2, RTKN, RTKN2, RTL10, RTN4IP1, RTRAF, RUFY1, RUSF1, RUVBL1, RWDD1, RWDD2A, RWDD2B (PMID 19549813)
- RWDD3, RWDD4, RXRA, RXYLT1, RYK, S100A1, S100PBP, SAA4, SAAL1, SAC3D1, SACM1L, SALL1, SALL2, SAMD13, SAMM50, SAP30L, SAR1A, SARAF, SC5D, SCAMP1, SCAMP5, SCAND1, SCAP, SCARB1, SCCPDH, SCFD2, SCGB1C1, SCLT1, SCMH1, SCN1A, SCN9A, SCNN1A, SCO1, SCO2, SCOC, SCP2, SCRN2, SCYL3, SDC1, SDC2, SDCCAG8, SDF2L1, SDHA, SDHAF3, SDHAF4, SDHC, SDR16C5, SDR39U1, SDSL, SEC11C, SEC13, SEC16B, SEC22A, SEC23IP, SEC24D, SEC31B, SEC61A1, SEC63, SELENOI, SELENOP, SELENOS, SELENOT, SEMA3A, SEMA3B, SEMA4G, SENP1, SENP6, SENP8, SEPHS2, SEPTIN9, SERBP1, SERF2, SERGEF, SERP1, SERPINA1, SERPINA10, SERPINA3, SERPINA4, SERPINA5, SERPINA6, SERPINA7, SERPINB6, SERPINC1, SERPIND1, SERPINF1, SERPINF2, SERPING1, SERPINI1, SESN1, SETD4, SETD6, SETD9, SETDB2, SF1, SF3B5, SFR1, SFRP4, SFT2D1, SFT2D3, SFXN1, SFXN2, SFXN4, SGCE, SGF29, SGK1, SGK3, SGO2, SGSH, SGSM3, SH2B1, SH3BGRL, SH3D19, SH3PXD2A, SH3YL1, SHCBP1, SHISA5, SHLD2, SHMT1, SHPK, SHPRH, SHROOM2, SIAH2, SIDT2, SIGMAR1, SIK2, SIL1, SIRPA, SIRT3, SIRT4, SIRT5, SIT1, SIVA1, SKA3, SKIC8, SKP2, SLAMF1, SLC11A2, SLC13A3, SLC13A5, SLC15A2, SLC15A4, SLC16A10, SLC16A3, SLC16A7, SLC18B1, SLC19A1, SLC19A2, SLC1A2, SLC22A17, SLC22A23 (PMID 19549813)
- SLC22A3, SLC22A31, SLC22A9, SLC23A1, SLC24A1, SLC25A1, SLC25A11, SLC25A12, SLC25A15, SLC25A19, SLC25A20, SLC25A23, SLC25A24, SLC25A26, SLC25A33, SLC25A4, SLC25A40, SLC25A41, SLC25A43, SLC25A46, SLC25A5, SLC26A2, SLC27A2, SLC27A3, SLC27A5, SLC29A1, SLC29A3, SLC2A11, SLC2A2, SLC2A4RG, SLC2A9, SLC30A10, SLC30A5, SLC30A9, SLC31A1, SLC33A1, SLC35A1, SLC35A3, SLC35A5, SLC35B1, SLC35B2, SLC35B3, SLC35B4, SLC35C1, SLC35D1, SLC35D2, SLC35G1, SLC36A4, SLC37A4, SLC38A10, SLC38A11, SLC38A3, SLC38A9, SLC39A11, SLC39A14, SLC39A5, SLC39A8, SLC44A1, SLC44A3, SLC46A1, SLC47A1, SLC49A4, SLC50A1, SLC51A, SLC5A12, SLC5A6, SLC61A1, SLC66A3, SLC68A1, SLC6A12, SLC6A4, SLC6A8, SLC7A10, SLC7A7, SLC7A9, SLC9B2, SLCO2B1, SLF1, SLF2, SLFN5, SLIRP, SMAD1, SMAD4, SMARCA1, SMARCAL1, SMARCD2, SMARCE1, SMCO4, SMDT1, SMG5, SMIM11, SMIM12, SMIM19, SMIM3, SMIM8, SMO, SMOC1, SMPD1, SMPD3, SMPX, SMUG1, SMYD2, SMYD5, SNAP47, SNAPC5, SNAPIN, SNHG11, SNHG12, SNRK, SNRNP25, SNRNP35, SNRNP40, SNRPD1, SNRPD2, SNRPD3, SNRPG, SNRPN, SNTB1, SNTB2, SNUPN, SNX1, SNX12, SNX17, SNX21, SNX33, SNX4, SNX6, SNX7, SOAT1, SOAT2, SOBP, SOCS1, SORBS2, SORBS3, SORD, SORL1, SOS2, SOX12, SOX13, SOX7, SOX9, SP5, SPA17, SPAG16, SPAG4, SPAG5, SPAG7, SPART, SPATA13, SPATA18 (PMID 19549813)
- SPATA20, SPATA7, SPC25, SPCS1, SPCS2, SPDL1, SPEF2, SPG11, SPG7, SPHK1, SPI1, SPMIP5, SPMIP6, SPO11, SPR, SPRY2, SPRYD7, SPSB2, SPTB, SPTLC3, SPTSSA, SQLE, SRD5A1, SRD5A3, SRGAP2, SRM, SRP68, SRP9, SRPRB, SRRM3, SRSF8, SRSF9, SS18L2, SSBP4, SSC4D, SSR1, SSR3, SST, SSU72, SSUH2, SSX2IP, ST3GAL1, ST3GAL2, ST3GAL6, ST6GAL1, ST6GALNAC6, ST7, ST7L, STAG3L4, STAR, STARD10, STARD13, STARD5, STAT5A, STEAP1, STEAP3, STK25, STK26, STK33, STK36, STK38, STK39, STMN1, STMN3, STOM, STOML2, STOX1, STRADB, STS, STT3A, STUB1, STX10, STX5, STX8, STXBP6, STYX, STYXL1, SUCLA2, SUCLG1, SUCNR1, SUFU, SUGCT, SUGP1, SUGP2, SULF2, SULT1A2, SULT1C2, SULT2A1, SUMF1, SUOX, SURF1, SURF2, SUSD1, SUSD3, SUV39H1, SUV39H2, SWSAP1, SYNC, SYNGR2, SYPL1, TACC3, TACO1, TADA1, TAF11, TAF1B, TAF5L, TAF6, TAFA5, TAMALIN, TAMM41, TARBP1, TARS2, TARS3, TAS2R1, TASOR, TATDN2, TBC1D14, TBC1D16, TBC1D2, TBC1D31, TBC1D4, TBC1D8B, TBC1D9, TBC1D9B, TBCC, TBCD, TBCEL, TBCK, TBL1XR1, TBL2, TBL3, TBX18, TBX2, TBX3, TCAIM, TCEA2, TCEA3, TCEAL2, TCEAL4, TCEAL8, TCEANC, TCEANC2, TCF19, TCFL5, TCHP, TCP10L, TCTN1, TCTN3, TDP1, TDRD7 (PMID 19549813)
- TECPR2, TEDC1, TEDC2, TEFM, TEKT4P2, TERF2, TERT, TESC, TEX2, TEX261, TEX264, TEX35, TF, TFAM, TFB1M, TFB2M, TFCP2, TFCP2L1, TFRC, TGFBI, TGFBR3, TGIF2, THADA, THAP3, THAP4, THAP7, THEM4, THEM6, THEMIS2, THOC1, THOC6, THOC7, THPO, THRA, THTPA, THYN1, TICRR, TIGD2, TIGD3, TIGD5, TIMELESS, TIMM10B, TIMM17A, TIMM21, TIMM29, TIMM8A, TIMM8B, TIMM9, TIMMDC1, TIMP3, TK1, TK2, TKFC, TLCD1, TLCD5, TLN2, TM2D3, TM4SF4, TM7SF2, TM7SF3, TM9SF1, TM9SF2, TMA7, TMBIM4, TMED10, TMED2, TMED3, TMED4, TMED5, TMED6, TMED9, TMEM106C, TMEM116, TMEM117, TMEM121, TMEM128, TMEM129, TMEM135, TMEM138, TMEM139, TMEM140, TMEM141, TMEM147, TMEM14A, TMEM150A, TMEM168, TMEM177, TMEM186, TMEM187, TMEM191A, TMEM203, TMEM216, TMEM218, TMEM220, TMEM223, TMEM230, TMEM231, TMEM234, TMEM237, TMEM243, TMEM245, TMEM25, TMEM254, TMEM255A, TMEM256, TMEM258, TMEM260, TMEM263, CDC50A, TMEM37, TMEM38B, TMEM39A, TMEM42, TMEM44, TMEM45A, TMEM50B, TMEM52, TMEM60, TMEM67, TMEM74B, TMEM86B, TMEM98, TMLHE, TMPO, TMPRSS11F, TMSB4Y, TMT1A, TMTC4, TMUB1, TIPE1, TNFRSF14, TNFSF10, TNFSF4, TNNI2, TNRC6B, TOE1, TOM1L1, TOMM20, TOMM40L, TOMM6, TOMM7, TOMM70, TONSL, TOP2A, TOP6BL, TOPBP1, TOR1A, TOR3A, TP53I3, TP53RK (PMID 19549813)
- TP53TG1, TPI1, TPPP2, TPRN, TPX2, TRADD, TRAF2, IFT54, TRAF3IP2, TRAIP, TRAK2, TRAM1, TRAP1, TRAPPC11, TRAPPC13, TRAPPC4, TRAPPC6A, TRAPPC9, TRIAP1, TRIM10, TRIM14, TRIM15, TRIM2, TRIM22, TRIM24, TRIM32, TRIM4, TRIM47, TRMT10B, TRMT1L, TRMT61A, TRMT61B, TRO, TROAP, TRPT1, TRPV1, TRUB1, TRUB2, TSC22D1, TSEN2, TSEN34, TSFM, TSGA10, TSHZ1, TSNAXIP1, TSPAN3, TSPAN6, TSPAN7, TSPAN8, TSPEAR, TST, TTC12, TTC13, TTC23, TTC3, TTC32, TTC33, TTC38, TTC39C, TTC5, TTC6, TTC8, TTC9C, TTF2, TTK, TTLL1, TTR, TUB, TUBA1B, TUBB4B, TUBB7P, TUBG1, TUBG2, TUBGCP2, TUBGCP5, TUSC2, TUT1, TUT4, TVP23B, TWF2, TWSG1, TXLNA, TXNDC15, TXNDC17, TXNL4A, TYMS, TYSND1, UAP1, UBA3, UBA5, UBAC1, UBAC2, UBD, UBE2C, UBE2J2, UBE2N, UBE2T, UBE2Z, UBE3B, UBIAD1, UBTD2, UBTF, UBXN2A, UCK1, UCKL1, UCP2, UGP2, UGT1A6, UGT2B10, UGT2B11, UGT2B4, UGT2B7, UHRF1, UIMC1, UMPS, UNC119, UNC119B, UNC13B, UNC50, UNG, UPF3B, UPK3A, UPRT, UQCC2, UQCR10, UQCR11, UQCRC2, UQCRFS1, UQCRQ, URB2, UROS, USO1, USP1, USP13, USP18, USP32, USP33, USP48, VAC14, VAMP4, VAMP8, VANGL1, VARS2, VASN, VAV3, VCF2, VDR, VEGFB, VEPH1, VIL1 (PMID 19549813)
- VILL, VKORC1, VMA22, VPS13A, VPS13C, VPS18, VPS25, VPS26A, VPS33B, VPS36, VPS37C, VPS41, VPS52, VPS54, VPS72, VSIG10, VSIG10L, VSNL1, VSX1, VTA1, VTI1B, VWA1, VWA3A, VWCE, WASHC3, WASHC5, WBP1, WDHD1, WDR3, WDR33, WDR59, WDR5B, WDR6, WDR7, WDR70, WDR73, WDR76, WDR77, WDR89, WDR90, WDSUB1, WFIKKN1, WFS1, WIPI1, WNK4, WWC3, WWOX, XBP1, XCL2, XPA, XPNPEP1, XRCC1, XRCC6, XXYLT1, XYLB, XYLT2, YAE1, YIF1A, YIF1B, YIPF4, YIPF5, YWHAQ, ZBED1, ZBED5, ZBTB24, ZBTB3, ZBTB45, ZBTB9, ZC2HC1C, ZCCHC14, ZCCHC2, ZCCHC24, ZDHHC12, ZDHHC16, ZDHHC18, ZDHHC20, ZDHHC4, ZFAND2B, ZFHX2, ZFP1, ZFP69B, ZFTRAF1, ZFX, ZFY, ZFYVE1, ZFYVE19, ZFYVE21, ZG16, ZGPAT, ZHX1, ZKSCAN3, ZKSCAN7, ZMPSTE24, ZMYM1, ZNF133, ZNF140, ZNF174, ZNF18, ZNF180, ZNF184, ZNF189, ZNF200, ZNF217, ZNF219, ZNF22, ZNF232, ZNF280D, ZNF3, ZNF318, ZNF319, ZNF343, ZNF347, ZNF35, ZNF362, ZNF395, ZNF397, ZNF398, ZNF404, ZNF449, ZNF48, ZNF485, ZNF512B, ZNF514, ZNF550, ZNF551, ZNF563, ZNF564, ZNF572, ZNF573, ZNF575, ZNF576, ZNF587, ZNF589, ZNF606, ZNF607, ZNF613, ZNF623, ZNF627, ZNF629, ZNF639, ZNF652, ZNF658B, ZNF684, ZNF689, ZNF692, ZNF696, ZNF768, ZNF775, ZNF781, ZNF786 (PMID 19549813)
- ZNF792, ZNF830, ZNF839, ZNF862, ZNG1B, ZNHIT2, ZNHIT3, ZNRF1, ZNRF3, ZSCAN16, ZSCAN21, ZSCAN26, ZSCAN5A, ZSWIM3, ZSWIM7, ZSWIM9, ZWINT, ZZZ3 (PMID 19549813)
- ADAM17, ATP2C1, CERT1, COL12A1, COL8A1, H1-3, H2BC12L, H2BC14, H2BC15, H2BC6, HSP90AB1, HSPA8, KGD4, KRT13, KRT16, KRT23, KRT34, KRT6C, KRT75, KRT79, MRPL21, MT1B, MT1E, MT1G, MT1H, MT1M, MTF1, RPL34, RPL39, RRBP1, SLC43A2, SLC44A2, SLC7A11, UBE2O, UBFD1 (PMID 20599845)
- CD36, FABP4, MGLL (PMID 12860252)
- DUOX1 (PMID 29031483)
- SP1 (PMID 22172574)
- TP53 (PMID 27825931)

The compound results in increased expression of mRNA:
- AAK1, ABAT, ABCA4, ABCA7, ABCC1, ABCC2, ABCC9, ABHD17B, ABHD2, ABHD4, ABHD5, ABI1, ABI2, ABL2, ABR, ABTB2, ACAP1, ACAP2, ACHE, ACKR3, ACOT8, ACOT9, ACSL1, ACSL5, ACTA1, ACTB, ACTG1, ACTG2, ACTN1, ACTR1A, ACTR3, ACVR1, ACVR1C, ADAM11, ADAM17, ADAM19, ADAM8, ADAM9, ADAMTSL1, ADAMTSL3, ADAMTSL4, ADAP2, ADAT2, ADAT3, ADCY6, ADGRE5, ADGRG1, ADGRG6, ADIPOR2, ADM, ADM5, ADNP2, ADRM1, AFDN, AFF1, AFF4, AFTPH, AGO2, AGPAT2, AGPAT4, AGPAT4-IT1, AGPS, AHCTF1, AHNAK, AHR, AHSA2P, AIFM2, AJUBA, AK2, AKAP12, AKAP13, AKAP17A, AKAP8, AKAP8L, AKIRIN2, AKR1B10, AKR1B15, AKR1C1, AKR1C3, ALAS1, ALPK2, ALS2, ALS2CL, AMD1, AMMECR1L, AMOTL2, AMPD3, ANGPTL8, ANKEF1, ANKHD1, ANKIB1, ANKK1, ANKRD1, ANKRD11, ANKRD12, ANKRD20A2P, ANKRD36B, ANKRD50, ANKZF1, ANO6, ANP32A-IT1, ANP32E, ANTXR2, ANXA1, ANXA2, ANXA3, ANXA5, ANXA7, AOX1, AP1G1, AP1S3, AP5Z1, APEH, APEX2, API5, APOBEC3A, APOBEC3B, APOBEC3D, APOBEC3F, APOOL, APRG1, AQP3, ARAP3, ARB2A, ARC, AREG, ARFGEF2, ARFIP1, ARG2, ARHGAP21, ARHGAP29, ARHGAP5, ARHGAP5-AS1, ARHGAP9, ARHGEF18, ARHGEF26, ARHGEF28, ARHGEF7, ARID3B, ARID4B, ARID5B, ARIH1, ARK2N, ARL17A, ARL17B, ARL4A, ARL5B, ARL8B, ARMC8, ARMCX1 (PMID 19549813)
- ARMCX2, ARPC5, ARPC5L, ARPP19, ARRDC2, ARRDC4, ASAP1, ASAP1-IT1, ASAP2, ASB16, ASB17, ASB2, ASB7, ASF1A, ASNS, ASPH, ASXL2, ATF1, ATF4, ATG101, ATG12, ATG14, ATG16L1, ATG16L2, ATG2B, ATOSA, ATP13A3, ATP2C1, ATP6V0A1, ATP6V0B, ATP6V0E1, ATP6V1A, ATP6V1C1, ATP6V1D, ATP6V1E2, ATP6V1G1, ATP6V1H, ATXN1, ATXN2L, ATXN3, AVIL, AXIN2, AXL, AZIN1, B3GALT5-AS1, B3GNT2, B3GNT3, BAAT, BACH1, BAG1, BAG3, BAGE, BAHD1, BAIAP2, BAIAP2L1, BAMBI, BARD1, BARHL2, BATF, BATF3, BAZ1A, BAZ2B, BBC3, BBS4, BBX, BCAR1, BCAR3, BCAS2, BCAT1, BCCIP, BCL10, BCL2A1, BCL2L13, BCL3, BCL6, BCLAF1, BCO2, BDKRB2, BDP1, BEND7, BFSP1, BHMT2, BIK, BIN1, BIN3, BIRC3, BIRC6, BLOC1S2, BLOC1S6, BLVRB, BLZF1, BMERB1, BMS1, BMS1P1, BMX, BNIP2, BNIP3L, BOC, BOD1L1, BORCS8-MEF2B, BPGM, BRD2, BRF2, BRI3, BRPF3, BSDC1, BTAF1, BTBD3, BTBD7, BTG1, BTG3, BTN2A2, BUD23, BUD31, BZW1, C19orf18, C19orf33, C1orf162, C1orf54, C1QTNF9, C1S, TSLIG2, C3orf52, C9orf72, CA12, CA2, CAB39, CACNA2D4, CACYBP, CALCA, CALCB, CALCOCO2, CAMTA2, CAP1, CAP2, CAPN2, CAPRIN2, CARD19, CARD6, CARD9, CARS1, CASP3, CASP4, CASP5, CASTOR3P, CATSPER2, CAVIN2, CBFB, CBL, CBLB (PMID 19549813)

Compound: Copper Sulfate (MeSH D019327)
